Text mining of the figure suggests these Homo sapiens genes: PER1, VIP, NR4A1, CRY1, GABRA1, AVP, PROK2, PROKR2, EGR2, EGR1, GRB2

Caption: Computational models informed by experimental dataThe components, interactions, correlations, and patterns extracted from “Big” data (multi-omics data including transcriptomics, proteomics, metabolomics, and spatial omics) and the components, interactions and mechanisms extracted from “Not So Big” data (i.e., western blots, immuno-staining, and qPCR) can be utilized to generate and inform molecular signaling networks, putative cellular networks, and gene regulatory networks. For instance, while the MAP kinase pathway was discovered using “Not So Big” data sources (solid line) many “Big” data sources (dashed line) have confirmed and further explained and complemented these initial findings. Similarly, while gene regulatory networks have been mainly developed using “Big” data (solid line), “Not So Big” data (dashed line) can also be informative when generating such networks. For example, Park et al., (2016) modeled neurons during the circadian cycle.13 First, five neuronal groups were identified according to their unique transcriptional landscapes with marker genes shown for each of the groups. A gene regulatory network was then developed based on the major molecular interactions between key neuropeptides (VIP, AVP, PROK2, and PACAP) and the neuronal groups.13 “Big” and “Not So Big” data (solid lines) have be analyzed in combination to identify putative cellular networks. Cell types can be identified within the “Big” data by using information from “Not So Big” data. Then, cell states within each cell type community can be determined by molecular markers. The cell types and states can then be used to infer cell state transitions, trajectories, and interactions. A greater influence of “Big” and “Not So Big” data on developing the various networks is shown with solid lines with lesser influence shown by dashed lines. GF: growth factor, GFR: growth factor receptor, VIP: Vasoactive Intestinal Peptide, AVP: Arginine Vasopressin, PROK2: Prokineticin 2, PACAP: Pituitary Adenylate Cyclase-Activating Polypeptide. Fig. adapted from Park et al., (2016).13 Created using biorender.com
Paper: From sampling to simulating: Single-cell multiomics in systems pathophysiological modeling. Alexandra Manchel, et al. iScience. 2024 Dec 20;27(12). PMC11612781, F3
Pathway figure: From sampling to simulating: Single-cell multiomics in systems pathophysiological modeling
